The Putative ABC3 Auxiliary Protein (ABC3-AP) Family (TC 9.B.323)
============================================================

Transporter Classification Database family. Class 9: Incompletely Characterized Transport Systems; subclass 9.B: Putative transport proteins. 8 transport systems.

9.B.323.1.1  Putative auxiliary protein of ABC3 export systems of 626aas and 1 C-terminal TMSs.
Example: Putative auxiliary protein of Haloarcula argentinensis
Protein: M0KMU2 - Uncharacterized protein - Haloarcula argentinensis DSM 12282 - 1 TMS

9.B.323.1.2  Putative ABC3 auxiliary protein of 495 aas and 2 TMSs, one N-terminal and one C-terminal.
Example: Auxiliary protein of Robinsoniella sp. MCWD5
Protein: WP_115480659.1 - hypothetical protein - Robinsoniella sp. MCWD5 - 2 TMS

9.B.323.1.3  Uncharacterized protein of 900 aas and 2 TMSs, N- and C-terminal.
Example: UP of Thermococcus litoralis
Protein: WP_087036916.1 - hypothetical protein - Thermococcus litoralis - 2 TMS

9.B.323.1.4  S-layer protein of 541 aas and 1 N-terminal TMS
Example: S-layer protein of Archaeoglobales archaeon (marine sediment metagenome)
Protein: RLI86050.1 - S-layer protein - Archaeoglobales archaeon - 1 TMS

9.B.323.1.5  Uncharacterized putative carboxyl-terminal-processing protease of 511 aas and 2 TMSs, one near the N-terminus and the other at the C-terminus.
Example: Uncharacterized protein of Methanosarcina sp. Kolksee
Protein: AKB47484 - AKB47484.1 putative carboxyl-terminal-processing protease, deltaproteobacterial - Methanosarcina sp. Kolksee - 2 TMS

9.B.323.1.6  Uncharacterized protein of 499 aas and 2 TMSs, N- and C-terminal.
Example: UP of Haloquadratum walsbyi
Protein: G0LIE5 - Uncharacterized protein - Haloquadratum walsbyi (strain DSM 16854 / JCM 12705 / C23) - 2 TMS

9.B.323.2.1  Uncharacterized protein of 692 aas and 2 TMSs, one N-terminal and one C-terminal.
Example: UP of Saccharolobus solfataricus (Sulfolobus solfataricus)
Protein: SSO_RS06350 (Q97YM6) - Uncharacterized protein - Saccharolobus solfataricus (strain ATCC 35092 / DSM 1617 / JCM 11322 / P2) - 2 TMS

9.B.323.3.1  Uncharacterized protein of 1331 aas and 2 TMSs, N- and C-terminal. This protein is encoded by a gene adjacent to an ABC3-type exporter with TC# 3.A.1.207.7. It may be an auxiliary subunit of this ABC exporter.
Example: UP of Candidatus Lokiarchaeota archaeon (marine sediment metagenome)
Protein: TXT58066.1 - hypothetical protein BAJALOKI2v1_450009 - Candidatus Lokiarchaeota archaeon - 2 TMS